# Mycosis Fungoides
Organism: Homo sapiens
Source: DisGeNet, disease

Members (3):
CD28, CTLA4, TNFRSF1B